MNXR130956: 3(or 17)beta-hydroxysteroid dehydrogenase

Reaction: 6-tert-Butyl-2,3-epoxy-5-cyclohexene-1,4-dione + H(+) + NADPH = 6-tert-Butyl-2,3-epoxy-4-hydroxy-5-cyclohexene-1-one + NADP(+)
Mass and charge balanced.
EC numbers: 1.1.1.51 (3(or 17)beta-hydroxysteroid dehydrogenase); 1.1.1.62 (17beta-estradiol 17-dehydrogenase)

The same reaction in each source database:
- SABIO-RK 11963: H+ + NADPH + 6-tert-Butyl-2,3-epoxy-5-cyclohexene-1,4-dione = NADP+ + 6-tert-Butyl-2,3-epoxy-4-hydroxy-5-cyclohexene-1-one
